4,4-dimethyl-8,14-cholestadien-3beta-ol + NADPH + H(+) = 4,4-dimethyl-5alpha-cholest-8-en-3beta-ol + NADP(+)
Rhea reaction RHEA:46812

Left side:
- 4,4-dimethyl-8,14-cholestadien-3beta-ol [4,4-dimethyl-8,14-cholestadien-3β-ol]: CHEBI:78904; formula C29H48O, charge 0; SMILES CC(C)CCC[C@@H](C)[C@H]1CC=C2C3=C(CC[C@@]21C)[C@@]1(C)CC[C@H](O)C(C)(C)[C@@H]1CC3
- NADPH [NADPH(4−)]: CHEBI:57783; formula C21H26N7O17P3, charge -4; SMILES NC(=O)C1=CN([C@@H]2O[C@H](COP(=O)([O-])OP(=O)([O-])OC[C@H]3O[C@@H](n4cnc5c(N)ncnc54)[C@H](OP(=O)([O-])[O-])[C@@H]3O)[C@@H](O)[C@H]2O)C=CC1
- H(+) [hydron]: CHEBI:15378; formula H, charge 1; SMILES [H+]
Right side:
- 4,4-dimethyl-5alpha-cholest-8-en-3beta-ol [4,4-dimethyl-5α-cholest-8-en-3β-ol]: CHEBI:87044; formula C29H50O, charge 0; SMILES CC(C)CCC[C@@H](C)[C@H]1CC[C@H]2C3=C(CC[C@]12C)[C@@]1(C)CC[C@H](O)C(C)(C)[C@@H]1CC3
- NADP(+) [NADP(3−)]: CHEBI:58349; formula C21H25N7O17P3, charge -3; SMILES NC(=O)c1ccc[n+]([C@@H]2O[C@H](COP(=O)([O-])OP(=O)([O-])OC[C@H]3O[C@@H](n4cnc5c(N)ncnc54)[C@H](OP(=O)([O-])[O-])[C@@H]3O)[C@@H](O)[C@H]2O)c1
Reaction SMILES (left to right): [H][C@@]12CC/C3=C(/CC[C@@]4(C)C3=CC[C@]4([H])[C@H](C)CCCC(C)C)[C@@]1(C)CC[C@H](O)C2(C)C.NC(=O)C1=CN([C@@H]2O[C@H](COP(=O)([O-])OP(=O)([O-])OC[C@H]3O[C@@H](N4C=NC5=C4N=CN=C5N)[C@H](OP(=O)([O-])[O-])[C@@H]3O)[C@@H](O)[C@H]2O)C=CC1.[H+]>>[H][C@@]12CC[C@]([H])([C@H](C)CCCC(C)C)[C@@]1(C)CCC1=C2CC[C@@]2([H])C(C)(C)[C@@H](O)CC[C@]12C.NC(=O)C1=CC=C[N+]([C@@H]2O[C@H](COP(=O)([O-])OP(=O)([O-])OC[C@H]3O[C@@H](N4C=NC5=C4N=CN=C5N)[C@H](OP(=O)([O-])[O-])[C@@H]3O)[C@@H](O)[C@H]2O)=C1
Status: approved, chemically balanced.
Cross-references: Reactome R-HSA-9946140.1

Enzymes curated in Swiss-Prot (8 proteins, 6 organisms):
- Bos taurus (Bovine): TM7SF2, Delta(14)-sterol reductase TM7SF2 (Q8WMV1; experimental; PMID:11784322)
- Homo sapiens (Human): TM7SF2, Delta(14)-sterol reductase TM7SF2 (O76062; by similarity); LBR, Delta(14)-sterol reductase LBR (Q14739; experimental; PMID:12618959, PMID:16784888, PMID:9630650)
- Gallus gallus (Chicken): LBR, Delta(14)-sterol reductase LBR (P23913; by similarity)
- Mus musculus (Mouse): Lbr, Delta(14)-sterol reductase LBR (Q3U9G9; by similarity); Tm7sf2, Delta(14)-sterol reductase TM7SF2 (Q71KT5; by similarity)
- Pongo abelii (Sumatran orangutan) (Pongo pygmaeus abelii): LBR, Delta(14)-sterol reductase LBR (Q5R7H4; by similarity)
- Rattus norvegicus (Rat): Lbr, Delta(14)-sterol reductase LBR (O08984; by similarity)

Literature: PMID:6444198, PMID:4462576
